BioModels MODEL1111240000: Huthmacher2010_MetabolicNetwork_P.falciparum (part 2 of 9)

Publication: PMID 20807400

This model is from the article:
Antimalarial drug targets in Plasmodium falciparum predicted by stage-specific metabolic network analysis.
Huthmacher C, Hoppe A, Bulik S, Holzhütter HG. BMC Syst Biol. 2010 Aug 31;4:120. 20807400 ,
Abstract:
BACKGROUND:
Despite enormous efforts to combat malaria the disease still afflicts up to half a billion people each year of which more than one million die. Currently no approved vaccine is available and resistances to antimalarials are widely spread. Hence, new antimalarial drugs are urgently needed. RESULTS:
Here, we present a computational analysis of the metabolism of Plasmodium falciparum, the deadliest malaria pathogen. We assembled a compartmentalized metabolic model and predicted life cycle stage specific metabolism with the help of a flux balance approach that integrates gene expression data. Predicted metabolite exchanges between parasite and host were found to be in good accordance with experimental findings when the parasite's metabolic network was embedded into that of its host (erythrocyte). Knock-out simulations identified 307 indispensable metabolic reactions within the parasite. 35 out of 57 experimentally demonstrated essential enzymes were recovered and another 16 enzymes, if additionally the assumption was made that nutrient uptake from the host cell is limited and all reactions catalyzed by the inhibited enzyme are blocked. This predicted set of putative drug targets, shown to be enriched with true targets by a factor of at least 2.75, was further analyzed with respect to homology to human enzymes, functional similarity to therapeutic targets in other organisms and their predicted potency for prophylaxis and disease treatment. CONCLUSIONS:
The results suggest that the set of essential enzymes predicted by our flux balance approach represents a promising starting point for further drug development.

- N-Cyclopropylammeline: symbol C14148_c; in cytosol
- ITP [cytosol]: symbol C00081_c
- ITP [mitochondrion]: symbol C00081_m
- ITP [apicoplast]: symbol C00081_a
- 3-Oxotetradecanoyl-[acp]: symbol C05759_a
- D-Fructose [cytosol_host]: symbol C00095_out; fixed
- D-Fructose [cytosol]: symbol C00095_c
- Glutaminyl-tRNA [cytosol]: symbol C02282_c
- Glutaminyl-tRNA [mitochondrion]: symbol C02282_m
- Glutaminyl-tRNA [apicoplast]: symbol C02282_a
- 1-Phosphatidyl-D-myo-inositol 4,5-bisphosphate: symbol C04637_c; in cytosol
- Monodehydroascorbate: symbol C01041_m; in mitochondrion
- Choline phosphate: symbol C00588_c; in cytosol
- dATP [cytosol]: symbol C00131_c
- dATP [mitochondrion]: symbol C00131_m
- dATP [nucleus]: symbol C00131_n
- dATP [apicoplast]: symbol C00131_a
- Lipid hydroperoxide [mitochondrion]: symbol C01025_m
- Lipid hydroperoxide [apicoplast]: symbol C01025_a
- C17202_c: in cytosol
- 2-[3-Carboxy-3-(methylammonio)propyl]-L-histidine: symbol C04692_c
- toxic nucleophile [cytosol]: symbol U00017_c
- toxic nucleophile [apicoplast]: symbol U00017_a
- (S)-3-Methyl-2-oxopentanoic acid [mitochondrion]: symbol C00671_m
- (S)-3-Methyl-2-oxopentanoic acid [apicoplast]: symbol C00671_a
- L-Threonyl-tRNA(Thr) [cytosol]: symbol C02992_c
- L-Threonyl-tRNA(Thr) [mitochondrion]: symbol C02992_m
- L-Threonyl-tRNA(Thr) [apicoplast]: symbol C02992_a
- Dolichyl beta-D-glucosyl phosphate [cytosol]: symbol C01246_c
- Dolichyl beta-D-glucosyl phosphate [endoplasmic_reticulum]: symbol C01246_er
- Cholesterol ester: symbol C02530_a; in apicoplast
- Ferrocytochrome b1: symbol C00998_c; in cytosol
- 3alpha,7alpha,12alpha-Trihydroxy-5beta-24-oxocholestanoyl-CoA [cytosol]: symbol C05467_c
- 3alpha,7alpha,12alpha-Trihydroxy-5beta-24-oxocholestanoyl-CoA [apicoplast]: symbol C05467_a
- L-Glutamine [cytosol_host]: symbol C00064_out; fixed
- L-Glutamine [cytosol]: symbol C00064_c
- L-Glutamine [mitochondrion]: symbol C00064_m
- L-Glutamine [food_vacuole]: symbol C00064_v
- L-Glutamine [apicoplast]: symbol C00064_a
- S-Adenosylmethioninamine: symbol C01137_c; in cytosol
- 1-Acyl-sn-glycero-3-phosphoethanolamine [cytosol]: symbol C04438_c
- 1-Acyl-sn-glycero-3-phosphoethanolamine [apicoplast]: symbol C04438_a
- C15810 [cytosol]: symbol C15810_c; fixed
- C15810 [mitochondrion]: symbol C15810_m; fixed
- C15810 [apicoplast]: symbol C15810_a; fixed
- Xanthosine 5'-phosphate [cytosol]: symbol C00655_c
- Xanthosine 5'-phosphate [apicoplast]: symbol C00655_a
- CMP [cytosol]: symbol C00055_c
- CMP [mitochondrion]: symbol C00055_m
- CMP [nucleus]: symbol C00055_n
- CMP [apicoplast]: symbol C00055_a
- Oxalosuccinate: symbol C05379_m; in mitochondrion
- D-Galactose 1-phosphate: symbol C03384_c; in cytosol
- G10595_c: in cytosol
- O-1-Alk-1-enyl-2-acyl-sn-glycero-3-phosphoethanolamine: symbol C04756_c; in cytosol
- IDP [cytosol]: symbol C00104_c
- IDP [mitochondrion]: symbol C00104_m
- IDP [endoplasmic_reticulum]: symbol C00104_er
- IDP [apicoplast]: symbol C00104_a
- Decanoyl-CoA: symbol C05274_c; in cytosol
- 5'-Deoxyadenosine [mitochondrion]: symbol C05198_m
- 5'-Deoxyadenosine [apicoplast]: symbol C05198_a
- Shikimate 3-phosphate: symbol C03175_c; in cytosol
- (R)-3-Hydroxyhexanoyl-[acp] [cytosol]: symbol C05747_c
- (R)-3-Hydroxyhexanoyl-[acp] [apicoplast]: symbol C05747_a
- Fumarate [cytosol]: symbol C00122_c
- Fumarate [mitochondrion]: symbol C00122_m
- L-Seryl-tRNA [cytosol]: symbol C06481_c
- L-Seryl-tRNA [apicoplast]: symbol C06481_a
- [Dihydrolipoyllysine-residue (2-methylpropanoyl)transferase]S-(3-methylbutanoyl)dihydrolipoyllysine: symbol C15975_m
- XTP: symbol C00700_c; in cytosol
- 5-Methyltetrahydrofolate: symbol C00440_c; in cytosol
- 2-Amino-4-hydroxy-6-hydroxymethyl-7,8-dihydropteridine: symbol C01300_c; in cytosol
- dADP [cytosol]: symbol C00206_c
- dADP [mitochondrion]: symbol C00206_m
- dADP [apicoplast]: symbol C00206_a
- myo-Inositol 4-phosphate: symbol C03546_c; in cytosol
- CO: symbol C00237_c; in cytosol
- L-Canaline: symbol C08270_c; in cytosol
- Reduced flavoprotein: symbol C03024_c; in cytosol
- 4-(Cytidine 5'-diphospho)-2-C-methyl-D-erythritol: symbol C11435_a; in apicoplast
- Inositol 1-phosphate: symbol C01177_c; in cytosol
- Adenine: symbol C00147_c; in cytosol
- C16470_c: in cytosol
- 3-Oxo-OPC8-CoA: symbol C16330_c; in cytosol
- Glycolaldehyde: symbol C00266_c; in cytosol
- Glycine [cytosol_host]: symbol C00037_out; fixed
- Glycine [cytosol]: symbol C00037_c
- Glycine [mitochondrion]: symbol C00037_m
- Glycine [food_vacuole]: symbol C00037_v
- Glycine [apicoplast]: symbol C00037_a
- L-Leucine [cytosol_host]: symbol C00123_out; fixed
- L-Leucine [cytosol]: symbol C00123_c
- L-Leucine [mitochondrion]: symbol C00123_m
- L-Leucine [food_vacuole]: symbol C00123_v
- L-Leucine [apicoplast]: symbol C00123_a
- Stearoyl-CoA [cytosol]: symbol C00412_c
- Stearoyl-CoA [endoplasmic_reticulum]: symbol C00412_er
- Stearoyl-CoA [apicoplast]: symbol C00412_a
- Androst-4-ene-3,17-dione: symbol C00280_a; in apicoplast
- Apo-[acyl-carrier-protein]: symbol C03688_a
- Octanoic acid [cytosol]: symbol C06423_c
- Octanoic acid [apicoplast]: symbol C06423_a
- dTTP [cytosol]: symbol C00459_c
- dTTP [mitochondrion]: symbol C00459_m
- dTTP [nucleus]: symbol C00459_n
- dTTP [apicoplast]: symbol C00459_a
- L-Tyrosine [cytosol_host]: symbol C00082_out; fixed
- L-Tyrosine [cytosol]: symbol C00082_c
- L-Tyrosine [mitochondrion]: symbol C00082_m
- L-Tyrosine [food_vacuole]: symbol C00082_v
- L-Tyrosine [apicoplast]: symbol C00082_a
- Heme A: symbol C15670_m; in mitochondrion
- Oleoyl-[acyl-carrier protein] [cytosol]: symbol C01203_c
- Oleoyl-[acyl-carrier protein] [endoplasmic_reticulum]: symbol C01203_er
- Oleoyl-[acyl-carrier protein] [apicoplast]: symbol C01203_a
- G00145_c: in cytosol
- G00145_er: in endoplasmic_reticulum
- AMP [cytosol]: symbol C00020_c
- AMP [mitochondrion]: symbol C00020_m
- AMP [nucleus]: symbol C00020_n
- AMP [apicoplast]: symbol C00020_a
- 2-Hydroxyestradiol-17beta [mitochondrion]: symbol C05301_m
- 2-Hydroxyestradiol-17beta [apicoplast]: symbol C05301_a
- Deoxyinosine: symbol C05512_c; in cytosol
- 5,10-methylenetetrahydrofolate polyglutamate: symbol U00043_c; in cytosol
- Pyrophosphate [cytosol]: symbol C00013_c
- Pyrophosphate [mitochondrion]: symbol C00013_m
- Pyrophosphate [nucleus]: symbol C00013_n
- Pyrophosphate [apicoplast]: symbol C00013_a
- N-Acetyl-D-glucosaminylphosphatidylinositol: symbol C01288_c; in cytosol
- Triphosphate: symbol C00536_c; in cytosol
- ManAlpha1-2ManAlpha1-2ManAlpha1-6ManAlpha1-4GlcN-PI-Palm: symbol U00057_er; in endoplasmic_reticulum
- Nicotinamide [cytosol_host]: symbol C00153_out; fixed
- Nicotinamide [cytosol]: symbol C00153_c
- 2-C-Methyl-D-erythritol 2,4-cyclodiphosphate: symbol C11453_a; in apicoplast
- P1,P4-Bis(5'-guanosyl) tetraphosphate: symbol C01261_c; in cytosol
- Cyanide: symbol C00177_m; in mitochondrion
- Reduced rubredoxin: symbol C00340_c; in cytosol
- Syringyl lignin [mitochondrion]: symbol C15806_m
- Syringyl lignin [apicoplast]: symbol C15806_a
- 1-Alkyl-2-acylglycerol: symbol C03201_c; in cytosol
- Orotidine 5'-phosphate: symbol C01103_c; in cytosol
- G10597_c: in cytosol
- Nitrite [cytosol_host]: symbol C00088_out; fixed
- Nitrite [cytosol]: symbol C00088_c
- Nitrite [mitochondrion]: symbol C00088_m
- 2,3-dehydrokievitone [cytosol]: symbol U00014_c
- 2,3-dehydrokievitone [mitochondrion]: symbol U00014_m
- S-Glutaryldihydrolipoamide [cytosol]: symbol C06157_c
- S-Glutaryldihydrolipoamide [mitochondrion]: symbol C06157_m
- all-trans-Heptaprenyl diphosphate: symbol C04216_m; in mitochondrion
- GDP-mannose [cytosol]: symbol C00096_c
- GDP-mannose [golgi]: symbol C00096_g
- GDP-mannose [endoplasmic_reticulum]: symbol C00096_er
- Sinapyl alcohol [mitochondrion]: symbol C02325_m
- Sinapyl alcohol [apicoplast]: symbol C02325_a
- 3-Oxopalmitoyl-CoA: symbol C05259_c; in cytosol
- Phosphatidylethanolamine [cytosol_host]: symbol C00350_out; fixed
- Phosphatidylethanolamine [cytosol]: symbol C00350_c
- Phosphatidylethanolamine [endoplasmic_reticulum]: symbol C00350_er
- Phosphatidylethanolamine [apicoplast]: symbol C00350_a
- Lipoyl-AMP: symbol C16238_m; in mitochondrion
- C16471_c: in cytosol
- G10526_c: in cytosol
- 5'-methylthioinosine: symbol U00062_c; in cytosol
- D-Sedoheptulose 1,7-bisphosphate: symbol C00447_c; in cytosol
- Glutathione [cytosol]: symbol C00051_c
- Glutathione [mitochondrion]: symbol C00051_m
- Glutathione [apicoplast]: symbol C00051_a
- 3-Oxododecanoyl-CoA: symbol C05263_c; in cytosol
- cis-Aconitate: symbol C00417_m; in mitochondrion
- C16615_c: in cytosol
- Inosine [cytosol_host]: symbol C00294_out; fixed
- Inosine [cytosol]: symbol C00294_c
- Thiosulfate: symbol C00320_m; in mitochondrion
- 2-Dehydro-3-deoxy-D-arabino-heptonate 7-phosphate: symbol C04691_c; in cytosol
- H+ [cytosol_host]: symbol C00080_out; fixed
- H+ [cytosol]: symbol C00080_c
- H+ [mitochondrion]: symbol C00080_m
- H+ [endoplasmic_reticulum]: symbol C00080_er
- H+ [food_vacuole]: symbol C00080_v
- H+ [apicoplast]: symbol C00080_a
- 3-Sulfopyruvate: symbol C05528_c; in cytosol
- (3S)-3-Carboxy-3-hydroxypropanoyl-CoA: symbol C04348_m; in mitochondrion
- 3alpha,7alpha,24-Trihydroxy-5beta-cholestanoyl-CoA: symbol C05448_a; in apicoplast
- L-Valine [cytosol_host]: symbol C00183_out; fixed
- L-Valine [cytosol]: symbol C00183_c
- L-Valine [mitochondrion]: symbol C00183_m
- L-Valine [food_vacuole]: symbol C00183_v
- L-Valine [apicoplast]: symbol C00183_a
- Shikimate: symbol C00493_c; in cytosol
- 3-Hydroxy-2-methylpropanoyl-CoA: symbol C04047_c; in cytosol
- 13(S)-HODE: symbol C14762_a; in apicoplast
- Dihydrolipoate [cytosol]: symbol C02147_c
- Dihydrolipoate [mitochondrion]: symbol C02147_m
- Dihydrolipoate [apicoplast]: symbol C02147_a
- (3R)-3-Hydroxydecanoyl-[acyl-carrier protein] [cytosol]: symbol C04619_c
- (3R)-3-Hydroxydecanoyl-[acyl-carrier protein] [apicoplast]: symbol C04619_a
- 3-Isopropylbut-3-enoyl-CoA: symbol C11949_a; in apicoplast
- Isopentenyl diphosphate [cytosol]: symbol C00129_c
- Isopentenyl diphosphate [mitochondrion]: symbol C00129_m
- Isopentenyl diphosphate [apicoplast]: symbol C00129_a
- Copper [cytosol_host]: symbol C00070_out; fixed
- Copper [cytosol]: symbol C00070_c
- Copper [food_vacuole]: symbol C00070_v
- Copper [apicoplast]: symbol C00070_a
- Potassium [cytosol_host]: symbol C00238_out; fixed
- Potassium [cytosol]: symbol C00238_c
- Potassium [apicoplast]: symbol C00238_a
- H2O2 [cytosol]: symbol C00027_c
- H2O2 [mitochondrion]: symbol C00027_m
- H2O2 [food_vacuole]: symbol C00027_v
- H2O2 [apicoplast]: symbol C00027_a
- 2-Octaprenyl-6-methoxyphenol: symbol C05812_m; in mitochondrion
- 3-Oxodecanoyl-[acp]: symbol C05753_a
- Tetradecanoyl-CoA: symbol C02593_c; in cytosol
- tRNA(Met) [cytosol]: symbol C01647_c
- tRNA(Met) [mitochondrion]: symbol C01647_m
- tRNA(Met) [nucleus]: symbol C01647_n
- tRNA(Met) [apicoplast]: symbol C01647_a
- dTMP [cytosol]: symbol C00364_c
- dTMP [apicoplast]: symbol C00364_a
- 3-Methyl-2-oxobutanoic acid: symbol C00141_m; in mitochondrion
- 2-Deoxy-D-ribose 5-phosphate: symbol C00673_c; in cytosol
- Pyridoxamine: symbol C00534_c; in cytosol
- Biopterin [cytosol]: symbol C06313_c
- Biopterin [cytosol_host]: symbol C06313_out; fixed
- L-Methionyl-tRNA [cytosol]: symbol C02430_c
- L-Methionyl-tRNA [mitochondrion]: symbol C02430_m
- L-Methionyl-tRNA [apicoplast]: symbol C02430_a
- P1,P4-Bis(5'-xanthosyl) tetraphosphate: symbol C04392_c; in cytosol
- Dolichol: symbol C00381_a; in apicoplast
- Testosterone: symbol C00535_a; in apicoplast
- Glycyl-tRNA(Gly) [cytosol]: symbol C02412_c
- Glycyl-tRNA(Gly) [mitochondrion]: symbol C02412_m
- Glycyl-tRNA(Gly) [apicoplast]: symbol C02412_a
- 4-Aminobutanoate: symbol C00334_c; in cytosol
- Succinyl-CoA [cytosol]: symbol C00091_c
- Succinyl-CoA [mitochondrion]: symbol C00091_m
- Succinyl-CoA [apicoplast]: symbol C00091_a
- sn-glycero-3-Phosphoethanolamine [cytosol]: symbol C01233_c
- sn-glycero-3-Phosphoethanolamine [apicoplast]: symbol C01233_a
- N-Acetyl-D-glucosaminyldiphosphodolichol: symbol C04500_c; in cytosol
- active-SAH-hydrolase: symbol U00046_c; in cytosol
- Hexadecanoyl-[acp] [endoplasmic_reticulum]: symbol C05764_er
- Hexadecanoyl-[acp] [apicoplast]: symbol C05764_a
- 5-Hydroxy-guaiacyl lignin [mitochondrion]: symbol C15807_m
- 5-Hydroxy-guaiacyl lignin [apicoplast]: symbol C15807_a
- 3',5'-Cyclic AMP [cytosol]: symbol C00575_c
- 3',5'-Cyclic AMP [mitochondrion]: symbol C00575_m
- 3',5'-Cyclic AMP [nucleus]: symbol C00575_n
- 3',5'-Cyclic AMP [apicoplast]: symbol C00575_a
- 3-Methyl-1-hydroxybutyl-ThPP: symbol C15974_m; in mitochondrion
- Methylglyoxal [cytosol]: symbol C00546_c
- Methylglyoxal [apicoplast]: symbol C00546_a
- Enzyme N6-(lipoyl)lysine [cytosol]: symbol C15972_c
- Enzyme N6-(lipoyl)lysine [mitochondrion]: symbol C15972_m
- Enzyme N6-(lipoyl)lysine [apicoplast]: symbol C15972_a
- D-Glucose 1-phosphate: symbol C00103_c; in cytosol
- Tropine: symbol C00729_a; in apicoplast
- D-Xylulose 5-phosphate: symbol C00231_c; in cytosol
- Spermidine [cytosol_host]: symbol C00315_out; fixed
- Spermidine [cytosol]: symbol C00315_c
- Carbamoyl phosphate [cytosol]: symbol C00169_c
- Carbamoyl phosphate [apicoplast]: symbol C00169_a
- Calcium [cytosol_host]: symbol C00076_out; fixed
- Calcium [cytosol]: symbol C00076_c
- Calcium [golgi]: symbol C00076_g
- Calcium [endoplasmic_reticulum]: symbol C00076_er
- Calcium [food_vacuole]: symbol C00076_v
- Calcium [apicoplast]: symbol C00076_a
- (S)-Malate [cytosol]: symbol C00149_c
- (S)-Malate [mitochondrion]: symbol C00149_m
- trans-Dec-2-enoyl-[acp] [cytosol]: symbol C05754_c
- trans-Dec-2-enoyl-[acp] [apicoplast]: symbol C05754_a
- L-Alanyl-tRNA [cytosol]: symbol C00886_c
- L-Alanyl-tRNA [mitochondrion]: symbol C00886_m
- L-Alanyl-tRNA [apicoplast]: symbol C00886_a
- 2-Methylacetoacetyl-CoA: symbol C03344_c; in cytosol
- N-Acetylneuraminate: symbol C00270_c; in cytosol
- Lipid-linked oligosaccharide: symbol C00678_c; in cytosol
- L-Glutamyl-tRNA(Gln) [cytosol]: symbol C06112_c
- L-Glutamyl-tRNA(Gln) [apicoplast]: symbol C06112_a
- L-Lysine [cytosol_host]: symbol C00047_out; fixed
- L-Lysine [cytosol]: symbol C00047_c
- L-Lysine [mitochondrion]: symbol C00047_m
- L-Lysine [food_vacuole]: symbol C00047_v
- L-Lysine [apicoplast]: symbol C00047_a
- 15(S)-HPETE [mitochondrion]: symbol C05966_m
- 15(S)-HPETE [apicoplast]: symbol C05966_a
- 3-Keto-beta-D-galactose: symbol C05394_a; in apicoplast
- Canavanine: symbol C00308_c; in cytosol
- CDP-choline: symbol C00307_c; in cytosol
- protein-S-sulfanylcysteine [mitochondrion]: symbol U00052_m
- protein-S-sulfanylcysteine [endoplasmic_reticulum]: symbol U00052_er
- protein-S-sulfanylcysteine [apicoplast]: symbol U00052_a
- Palmitoyl-CoA [cytosol]: symbol C00154_c
- Palmitoyl-CoA [endoplasmic_reticulum]: symbol C00154_er
- Palmitoyl-CoA [apicoplast]: symbol C00154_a
- 3-Oxo-OPC4-CoA: symbol C16338_c; in cytosol
- Dihydroceramide: symbol C12126_c; in cytosol
- L-Lysyl-tRNA [cytosol]: symbol C01931_c
- L-Lysyl-tRNA [mitochondrion]: symbol C01931_m
- L-Lysyl-tRNA [apicoplast]: symbol C01931_a
- isowighteone [cytosol]: symbol U00047_c
- isowighteone [mitochondrion]: symbol U00047_m
- trans-Tetradec-2-enoyl-[acp] [cytosol]: symbol C05760_c
- trans-Tetradec-2-enoyl-[acp] [apicoplast]: symbol C05760_a
- Histone-L-lysine [cytosol]: symbol C02415_c
- Histone-L-lysine [nucleus]: symbol C02415_n
- Peptide [cytosol]: symbol C00012_c
- Peptide [endoplasmic_reticulum]: symbol C00012_er
- Peptide [golgi]: symbol C00012_g
- Peptide [apicoplast]: symbol C00012_a
- D-Fructose 1,6-bisphosphate: symbol C00354_c; in cytosol
- Pyridoxal phosphate: symbol C00018_c; in cytosol
- Dolichyl diphosphate [cytosol]: symbol C00621_c
- Dolichyl diphosphate [endoplasmic_reticulum]: symbol C00621_er
- Dolichyl diphosphate [apicoplast]: symbol C00621_a
- Sulfate [cytosol]: symbol C00059_c
- Sulfate [cytosol_host]: symbol C00059_out; fixed
- L-Selenocysteinyl-tRNA: symbol C06482_c; in cytosol
- Acetyl adenylate: symbol C05993_c; in cytosol
- Glutaredoxin: symbol C07292_c; in cytosol
- Aminofructose 6-phosphate: symbol C12214_c; in cytosol
- L-2-Amino-3-oxobutanoic acid: symbol C03508_m; in mitochondrion
- Sulfur dioxide: symbol C09306_c; in cytosol
- N-Acylsphingosine [cytosol]: symbol C00195_c
- N-Acylsphingosine [mitochondrion]: symbol C00195_m
- N-Acylsphingosine [apicoplast]: symbol C00195_a
- Protein N-ubiquityllysine [cytosol]: symbol C03635_c
- Protein N-ubiquityllysine [apicoplast]: symbol C03635_a
- active-cytochrome-c-reductase: symbol U00021_m; in mitochondrion
- Phosphonoacetaldehyde [mitochondrion]: symbol C03167_m
- Phosphonoacetaldehyde [apicoplast]: symbol C03167_a
- all-trans-Pentaprenyl diphosphate: symbol C04217_m; in mitochondrion
- 2-Phospho-4-(cytidine 5'-diphospho)-2-C-methyl-D-erythritol: symbol C11436_a; in apicoplast
- Luteone [cytosol]: symbol C10498_c
- Luteone [mitochondrion]: symbol C10498_m
- N-Acetyl-D-glucosaminide: symbol C03518_a; in apicoplast
- all-trans-Hexaprenyl diphosphate: symbol C01230_m; in mitochondrion
- Acetyl-[acyl-carrier protein] [cytosol]: symbol C03939_c
- Acetyl-[acyl-carrier protein] [apicoplast]: symbol C03939_a
- ADP [cytosol_host]: symbol C00008_out; fixed
- ADP [cytosol]: symbol C00008_c
- ADP [mitochondrion]: symbol C00008_m
- ADP [nucleus]: symbol C00008_n
- ADP [apicoplast]: symbol C00008_a
- 4-Hydroxyphenylacetylglycine: symbol C05596_a; in apicoplast
- (2R)-2-Hydroxy-3-(phosphonooxy)-propanal [cytosol]: symbol C00118_c
- (2R)-2-Hydroxy-3-(phosphonooxy)-propanal [mitochondrion]: symbol C00118_m
- (2R)-2-Hydroxy-3-(phosphonooxy)-propanal [apicoplast]: symbol C00118_a
- Apocytochrome c: symbol C02248_m; in mitochondrion
- Deoxyadenosine: symbol C00559_c; in cytosol
- N-Acetyl-D-glucosamine 1-phosphate: symbol C04256_c; in cytosol
- Phosphatidylglycerol [cytosol]: symbol C00344_c
- Phosphatidylglycerol [mitochondrion]: symbol C00344_m
- Xanthurenic acid [mitochondrion]: symbol C02470_m
- Xanthurenic acid [apicoplast]: symbol C02470_a
- Oxaloacetate [cytosol]: symbol C00036_c
- Oxaloacetate [mitochondrion]: symbol C00036_m
- L-Histidine [cytosol_host]: symbol C00135_out; fixed
- L-Histidine [cytosol]: symbol C00135_c
- L-Histidine [mitochondrion]: symbol C00135_m
- L-Histidine [food_vacuole]: symbol C00135_v
- L-Histidine [apicoplast]: symbol C00135_a
- L-Phenylalanine [cytosol_host]: symbol C00079_out; fixed
- L-Phenylalanine [cytosol]: symbol C00079_c
- L-Phenylalanine [mitochondrion]: symbol C00079_m
- L-Phenylalanine [food_vacuole]: symbol C00079_v
- L-Phenylalanine [apicoplast]: symbol C00079_a
- Dodecanoyl-[acyl-carrier protein]: symbol C05223_a
- C15815 [cytosol]: symbol C15815_c
- C15815 [mitochondrion]: symbol C15815_m
- C15815 [apicoplast]: symbol C15815_a
- Protein C-terminal S-farnesyl-L-cysteine [cytosol]: symbol C04506_c
- Protein C-terminal S-farnesyl-L-cysteine [apicoplast]: symbol C04506_a
- Xenobiotic [cytosol_host]: symbol C06708_out; fixed
- Xenobiotic [cytosol]: symbol C06708_c
- mRNA_a: symbol U00034_a; in apicoplast
- Fe2+ [cytosol_host]: symbol C14818_out; fixed
- Fe2+ [cytosol]: symbol C14818_c
- Fe2+ [mitochondrion]: symbol C14818_m
- Fe2+ [food_vacuole]: symbol C14818_v
- Fe2+ [endoplasmic_reticulum]: symbol C14818_er
- Fe2+ [apicoplast]: symbol C14818_a
- 2-C-Methyl-D-erythritol 4-phosphate: symbol C11434_a; in apicoplast
- 3-Methylcrotonyl-CoA: symbol C03069_c; in cytosol
- tRNA(Thr) [cytosol]: symbol C01651_c
- tRNA(Thr) [mitochondrion]: symbol C01651_m
- tRNA(Thr) [nucleus]: symbol C01651_n
- tRNA(Thr) [apicoplast]: symbol C01651_a
- Hordenine [mitochondrion]: symbol C06199_m
- Hordenine [apicoplast]: symbol C06199_a
- N2-Succinyl-L-ornithine: symbol C03415_c; in cytosol
- G10598_c: in cytosol
- Carboxybiotin-carboxyl-carrier protein [cytosol]: symbol C04419_c
- Carboxybiotin-carboxyl-carrier protein [apicoplast]: symbol C04419_a
- L-Galactose: symbol C01825_c; in cytosol
- L-Histidyl-tRNA(His) [cytosol]: symbol C02988_c
- L-Histidyl-tRNA(His) [mitochondrion]: symbol C02988_m
- L-Histidyl-tRNA(His) [apicoplast]: symbol C02988_a
- Chitin: symbol C00461_a; in apicoplast
- N-Acetyl-alpha-D-glucosamine 1-phosphate: symbol C04501_c; in cytosol
- (R)-S-Lactoylglutathione [cytosol]: symbol C03451_c
- (R)-S-Lactoylglutathione [mitochondrion]: symbol C03451_m
- (R)-S-Lactoylglutathione [apicoplast]: symbol C03451_a
- GMP [cytosol]: symbol C00144_c
- GMP [mitochondrion]: symbol C00144_m
- GMP [nucleus]: symbol C00144_n
- GMP [golgi]: symbol C00144_g
- GMP [endoplasmic_reticulum]: symbol C00144_er
- GMP [apicoplast]: symbol C00144_a
- Orthophosphate [cytosol_host]: symbol C00009_out; fixed
- Orthophosphate [cytosol]: symbol C00009_c
- Orthophosphate [mitochondrion]: symbol C00009_m
- Orthophosphate [nucleus]: symbol C00009_n
- Orthophosphate [endoplasmic_reticulum]: symbol C00009_er
- Orthophosphate [apicoplast]: symbol C00009_a
- C16633_c: in cytosol
- p-Hydroxyphenyl lignin [mitochondrion]: symbol C15804_m
- p-Hydroxyphenyl lignin [apicoplast]: symbol C15804_a
- L-Threonine [cytosol_host]: symbol C00188_out; fixed
- L-Threonine [cytosol]: symbol C00188_c
- L-Threonine [mitochondrion]: symbol C00188_m
- L-Threonine [food_vacuole]: symbol C00188_v
- L-Threonine [apicoplast]: symbol C00188_a
- Guanosine [cytosol_host]: symbol C00387_out; fixed
- Guanosine [cytosol]: symbol C00387_c
- Reduced flavodoxin [cytosol]: symbol C02745_c
- Reduced flavodoxin [mitochondrion]: symbol C02745_m
- Reduced flavodoxin [apicoplast]: symbol C02745_a
- OPC4-CoA: symbol C16335_c; in cytosol
- (3R)-3-Hydroxybutanoyl-[acyl-carrier protein] [cytosol]: symbol C04618_c
- (3R)-3-Hydroxybutanoyl-[acyl-carrier protein] [apicoplast]: symbol C04618_a
- 2-Oxoglutarate [cytosol]: symbol C00026_c
- 2-Oxoglutarate [mitochondrion]: symbol C00026_m
- 2-Oxoglutarate [apicoplast]: symbol C00026_a
- Octanoyl-[acp] [mitochondrion]: symbol C05752_m
- Octanoyl-[acp] [apicoplast]: symbol C05752_a
- 2-(Formamido)-N1-(5'-phosphoribosyl)acetamidine: symbol C04640_c; in cytosol
- D-4'-Phosphopantothenate: symbol C03492_c; in cytosol
- L-Citrulline [cytosol]: symbol C00327_c
- L-Citrulline [mitochondrion]: symbol C00327_m
- L-Citrulline [apicoplast]: symbol C00327_a
- Nitric oxide: symbol C00533_m; in mitochondrion
- N-D-Ribosylpurine: symbol C15586_c; in cytosol
- G00008_c: in cytosol
- G00008_er: in endoplasmic_reticulum
- G00008_a: in apicoplast
- 6-Mercaptopurin: symbol C02380_c; in cytosol
- Dihydrofolate: symbol C00415_c; in cytosol
- C16636_c: in cytosol
- C16636_n: in nucleus
- C16636_a: in apicoplast
- L-Glutamate 5-semialdehyde: symbol C01165_c; in cytosol
- Succinate semialdehyde: symbol C00232_c; in cytosol
- active-superoxide-dismutase [cytosol]: symbol U00071_c
- active-superoxide-dismutase [mitochondrion]: symbol U00071_m
- active-superoxide-dismutase [food_vacuole]: symbol U00071_v
- active-superoxide-dismutase [apicoplast]: symbol U00071_a
- 2-Octaprenyl-6-hydroxyphenol: symbol C05811_m; in mitochondrion
- 9-(5-Phospho-1-ribofuranosyl)-6-mercaptopurine: symbol C04646_c; in cytosol
- Dolichyl phosphate [cytosol]: symbol C00110_c
- Dolichyl phosphate [endoplasmic_reticulum]: symbol C00110_er
- Dolichyl phosphate [apicoplast]: symbol C00110_a
- 5-Hydroxyconiferyl alcohol [mitochondrion]: symbol C12205_m
- 5-Hydroxyconiferyl alcohol [apicoplast]: symbol C12205_a
- Octanoyl-CoA [cytosol]: symbol C01944_c
- Octanoyl-CoA [apicoplast]: symbol C01944_a
- GTP [cytosol]: symbol C00044_c
- GTP [mitochondrion]: symbol C00044_m
- GTP [nucleus]: symbol C00044_n
- GTP [apicoplast]: symbol C00044_a
- L-Cysteine [cytosol_host]: symbol C00097_out; fixed
- L-Cysteine [cytosol]: symbol C00097_c
- L-Cysteine [mitochondrion]: symbol C00097_m
- L-Cysteine [food_vacuole]: symbol C00097_v
- L-Cysteine [apicoplast]: symbol C00097_a
- Stearoyl-[acyl-carrier protein] [cytosol]: symbol C04088_c
- Stearoyl-[acyl-carrier protein] [endoplasmic_reticulum]: symbol C04088_er
- Stearoyl-[acyl-carrier protein] [apicoplast]: symbol C04088_a
- 4-Hydroxybutanoic acid: symbol C00989_c; in cytosol
- tRNA(Phe) [cytosol]: symbol C01648_c
- tRNA(Phe) [mitochondrion]: symbol C01648_m
- tRNA(Phe) [nucleus]: symbol C01648_n
- tRNA(Phe) [apicoplast]: symbol C01648_a
- XDP [cytosol]: symbol C01337_c
- XDP [apicoplast]: symbol C01337_a
- Thiocyanate: symbol C01755_m; in mitochondrion
- dGMP: symbol C00362_c; in cytosol
- Protein lysine [cytosol]: symbol C02188_c; fixed
- Protein lysine [nucleus]: symbol C02188_n; fixed
- Protein lysine [apicoplast]: symbol C02188_a; fixed
- Malonyl-CoA: symbol C00083_a; in apicoplast
- Malonyl-[acyl-carrier protein] [cytosol]: symbol C01209_c
- Malonyl-[acyl-carrier protein] [apicoplast]: symbol C01209_a
- Pyridoxine: symbol C00314_c; in cytosol
- Benzoyl acetyl-CoA: symbol C07118_a; in apicoplast
- Orotate [cytosol]: symbol C00295_c
- Orotate [mitochondrion]: symbol C00295_m
- 3-Sulfino-L-alanine: symbol C00606_c; in cytosol
- all-trans-Octaprenyl diphosphate: symbol C04146_m; in mitochondrion
- Triacylglycerol: symbol C00422_c; in cytosol
- 2,6-Dimethyl-5-methylene-3-oxo-heptanoyl-CoA: symbol C11948_a; in apicoplast
- Enzyme N6-(dihydrolipoyl)lysine [cytosol]: symbol C15973_c
- Enzyme N6-(dihydrolipoyl)lysine [mitochondrion]: symbol C15973_m
- Enzyme N6-(dihydrolipoyl)lysine [apicoplast]: symbol C15973_a
- 3-Hydroxypropionyl-CoA: symbol C05668_c; in cytosol
- Oleoyl-CoA [cytosol]: symbol C00510_c
- Oleoyl-CoA [endoplasmic_reticulum]: symbol C00510_er
- Oleoyl-CoA [apicoplast]: symbol C00510_a
- 2-Amino-7,8-dihydro-4-hydroxy-6-(diphosphooxymethyl)pteridine: symbol C04807_c; in cytosol
- 4-Aminobenzoate [cytosol_host]: symbol C00568_out; fixed
- 4-Aminobenzoate [cytosol]: symbol C00568_c
- Acetyl phosphate: symbol C00227_c; in cytosol
- N-Methyltyramine [mitochondrion]: symbol C02442_m
- N-Methyltyramine [apicoplast]: symbol C02442_a
- L-Ornithine [cytosol_host]: symbol C00077_out; fixed
- L-Ornithine [cytosol]: symbol C00077_c
- L-Ornithine [apicoplast]: symbol C00077_a
- ADP-ribose: symbol C00301_c; in cytosol
- Ethanolamine phosphate: symbol C00346_c; in cytosol
- N-Succinyl-L-glutamate 5-semialdehyde: symbol C05932_c; in cytosol
- 13-OxoODE: symbol C14765_a; in apicoplast
- p-aminobenzoate-beta-D-glucopyranosyl ester: symbol U00035_c; in cytosol
- Arsenite [cytosol_host]: symbol C06697_out; fixed
- Arsenite [cytosol]: symbol C06697_c
- 8-Methoxykynurenate [mitochondrion]: symbol C05830_m
- 8-Methoxykynurenate [apicoplast]: symbol C05830_a
- Pyrimidine 5'-deoxynucleotide: symbol C08249_c; in cytosol
- 5(S)-HETE [mitochondrion]: symbol C04805_m
- 5(S)-HETE [apicoplast]: symbol C04805_a
- Steryl ester: symbol C01958_a; in apicoplast
- Formate [cytosol_host]: symbol C00058_out; fixed
- Formate [cytosol]: symbol C00058_c
- Formate [apicoplast]: symbol C00058_a
- RNA [cytosol]: symbol C00046_c
- RNA [nucleus]: symbol C00046_n
- G00147_c: in cytosol
- Protoporphyrin: symbol C02191_m; in mitochondrion
- Allantoate: symbol C00499_c; in cytosol
- Hemozoin: symbol U00064_v; in food_vacuole
- Sarcosine [cytosol]: symbol C00213_c
- Sarcosine [mitochondrion]: symbol C00213_m
- 3-Octaprenyl-4-hydroxybenzoate: symbol C05809_m; in mitochondrion
- Ferricytochrome b1: symbol C00995_c; in cytosol
- Licoisoflavone A [cytosol]: symbol C10486_c
- Licoisoflavone A [mitochondrion]: symbol C10486_m
- Putrescine [cytosol_host]: symbol C00134_out; fixed
- Putrescine [cytosol]: symbol C00134_c
- L-Alanine [cytosol_host]: symbol C00041_out; fixed
- L-Alanine [cytosol]: symbol C00041_c
- L-Alanine [mitochondrion]: symbol C00041_m
- L-Alanine [food_vacuole]: symbol C00041_v
- L-Alanine [apicoplast]: symbol C00041_a
- 3-Oxopropanoate: symbol C00222_c; in cytosol
- N-Acetyl-D-mannosamine 6-phosphate: symbol C04257_c; in cytosol
- Dipeptide [cytosol]: symbol C00107_c
- Dipeptide [food_vacuole]: symbol C00107_v
- Dipeptide [endoplasmic_reticulum]: symbol C00107_er
- Dipeptide [golgi]: symbol C00107_g
- Dipeptide [apicoplast]: symbol C00107_a
- Quinone: symbol C15602_c; in cytosol